DISC (DISC (Primary complex) FADD, CASP8, CASP10)
Signalling relations curated in SPIKE. Organism: Homo sapiens.
Involved in apoptosis, both extrinsic and intrinsic. Molecular determinants of kinase pathway activation by Apo2 ligand/tumor necrosis factor-related apoptosis-inducing ligand 1: Related Articles, LinksVarfolomeev E, Maecker H, Sharp D, Lawrence D, Renz M, Vucic D, Ashkenazi A. J Biol Chem. 2005 Dec 9;280(49):40599-608. Epub 2005 Oct 15.

- Complex with members: TNFRSF10A, TNFSF10, RIPK1, TRADD, TRAF2, TNFRSF1A, CFLAR, FAS
- Upstream: NOL3 inhibits (-) DISC by physical interaction, acting on FAS [Nam 2004, PMID 15383280]
- Downstream: DISC activates (+) secondary DISC by physical interaction, acting on FADD [Malhi 2008, PMID 18471544]